Pathway: coenzyme A biosynthesis
Organism: Glycine max (Soybean) (Glycine hispida)

Class: Cofactor biosynthesis

Sub-pathway: CoA from (R)-pantothenate
Step 3 of 5: Phosphopantothenoylcysteine decarboxylase HAL3a, gene HAL3A (Glyma03g020900), UniProt C6SZ50, EC 4.1.1.36
  N-[(R)-4-phosphopantothenoyl]-L-cysteine + H(+) => (R)-4'-phosphopantetheine + CO2 [RHEA:16793]
  Cofactors: FMN
  Location: Cell membrane. Nucleus
  Function: Involved in plant growth, and promotes salt (e.g. NaCl and LiCl) and osmotic tolerance, probably via coenzyme A (CoA) and endogenous proline accumulation (Ref.3). Catalyzes the decarboxylation of 4'-phosphopantothenoylcysteine to 4'-phosphopantetheine, a key step in coenzyme A biosynthesis (By similarity). Favors seed germination and helps the onset of flowering (Ref.3). Required for roots development (Ref.3).
  Evidence for the pathway: by similarity
Step 3 of 5: Phosphopantothenoylcysteine decarboxylase HAL3b, gene HAL3B (Glyma07g082800), UniProt C6TA59, EC 4.1.1.36
  N-[(R)-4-phosphopantothenoyl]-L-cysteine + H(+) => (R)-4'-phosphopantetheine + CO2 [RHEA:16793]
  Cofactors: FMN
  Location: Cell membrane. Nucleus
  Function: Involved in plant growth, and promotes salt (e.g. NaCl and LiCl) and osmotic tolerance, probably via coenzyme A (CoA) and endogenous proline accumulation (Ref.3). Catalyzes the decarboxylation of 4'-phosphopantothenoylcysteine to 4'-phosphopantetheine, a key step in coenzyme A biosynthesis (By similarity). Favors seed germination and helps the onset of flowering (Ref.3). Required for roots development (Ref.3).
  Evidence for the pathway: by similarity
